MNXR135623: reaction in the MetaNetX namespace

Reaction: anthracene (MNXM6152) + 2 H2O (WATER) = Anthracene-9,10-dihydrodiol (MNXM6177)
Not balanced or not checked.
Compounds:
- anthracene (MNXM6152; chebi:35298), C14H10, charge 0, SMILES C1=CC=C2C=C3C=CC=CC3=CC2=C1
- H2O (WATER; mnx:WATER), H2O, charge 0, SMILES [H]O[H]
- Anthracene-9,10-dihydrodiol (MNXM6177; chebi:80377), C14H12O2, charge 0, SMILES OC1C2=CC=CC=C2C(O)C2=C1C=CC=C2
EC numbers: 1.14.-.-

The same reaction in each source database:
- ModelSEED rxn07501: 2 H2O + Anthracene = 2 H+ + Anthracene-9,10-dihydrodiol
